Pathway figure: Systems analysis of thrombus formation
Paper: Systems analysis of thrombus formation. Scott L. Diamond. Circ Res. ;118(9):1348-1362. PMC4852389, Fig. 1
Candidate Homo sapiens genes, from OCR of the figure and alias matching: BTK, WDTC1, VWF, GP6, GP1BA

Caption: Blood flow results in a cell free layer near the wall that is enriched in platelets due to margination. Exposure of matrix proteins like collagen and bound von Willebrand Factor (VWF) results in transient capture of platelets via GPIbα, strong activation via GPVI, and firm arrest via integrin activation. Calcium mobilization is central to platelet activation and drives shape change, integrin activation, dense granule release of ADP and serotonin (5HT), and cyclooxygenase-1 dependent thromboxane (TXA2) synthesis. Platelet deposition and autocrine-driven aggregation typically proceeds thrombin generation which is driven by plaque-derived tissue factor (TF) and potentially by contact pathway engagement of FXIIa and FXIa via wall derived activators or platelet polyphosphate. Thrombin is a potent platelet activator and at higher concentrations drives fibrin formation. In extreme flow typical of stenosis, shear forces can elongate VWF (particularly the large VWF) and drive shear induced platelet aggregation (SIPA). Soluble mediators such as ADP, thromboxane, thrombin, and fibrin mononmer are all diffusive and elute from the clot into the flow field as they are convected downstream. Shear forces can cause platelet erosion from the clot or larger scale embolism. (2°, secondary)
